YGR016W (SGD:S000003248)
GO-CAM causal activity model. Organism: Saccharomyces cerevisiae S288C.

Annotated activities:
- YGR016W has no recorded molecular function [no data found: GO_REF:0000015]
- YGR016W has no recorded biological process [no data found: GO_REF:0000015]
Other statements:
- YGR016W (located in endoplasmic reticulum) [high throughput direct assay: PMID 26928762]